DLX2 (distal-less homeobox 2)
Homo sapiens, CollecTRI2

Regulator class: DNA-binding transcription factor
Content: signed links from curated resources and from text mining of abstracts (ExTRI2); counts in brackets are statements of an increase or a decrease

Activated targets (34):
- TRAF1 (TNF receptor associated factor 1): ExTRI2; PMID 25996949
- CDH2 (cadherin 2): ExTRI2 (2 up, 1 down); PMID 38026218, 15848386
- RUNX2 (RUNX family transcription factor 2): ExTRI2; PMID 30880332
- ARX (aristaless related homeobox): ExTRI2, SIGNOR (2 up, 0 down); PMID 18923043
- MYC (MYC proto-oncogene, bHLH transcription factor): ExTRI2, NTNU Curated (2 up, 0 down); PMID 21897365
- SLC32A1 (solute carrier family 32 member 1): ExTRI2; PMID 29028947
- COL2A1 (collagen type II alpha 1 chain): ExTRI2 (3 up, 0 down); PMID 11445007
- GAD1 (glutamate decarboxylase 1): Pavlidis2021; PMID 28821666
- EGF (epidermal growth factor): ExTRI2; PMID 21897365
- NTRK2 (neurotrophic receptor tyrosine kinase 2): ExTRI2 (2 up, 0 down); PMID 18086710
- EGFR (epidermal growth factor receptor): ExTRI2; PMID 33924205
- GNRHR (gonadotropin releasing hormone receptor): ExTRI2; PMID 23371388
- SP7 (Sp7 transcription factor): ExTRI2 (3 up, 0 down); PMID 24756434, 30880332
- BGLAP (bone gamma-carboxyglutamate protein): ExTRI2 (8 up, 0 down); PMID 30880332, 24756434, 33981975, 26136955
- DLX5 (distal-less homeobox 5): ExTRI2, GEREDB (6 up, 0 down); PMID 11782417, 14769946, 27983964, 14962748, 10632600
- DLX6 (distal-less homeobox 6): ExTRI2, TFactS, GEREDB (4 up, 0 down); PMID 14769946, 14962748, 27983964, 10632600
- CCND1 (cyclin D1): ExTRI2; PMID 23331016
- WNT1 (Wnt family member 1): ExTRI2, TFactS (3 up, 0 down); PMID 16707790, 32165291, 26940255
- ACAN (aggrecan): ExTRI2 (3 up, 0 down); PMID 29787757
- POU4F2 (POU class 4 homeobox 2): ExTRI2 (2 up, 0 down); PMID 28356311
- DLX1 (distal-less homeobox 1): ExTRI2; PMID 21723936, 18366088
- GLS (glutaminase): ExTRI2 (2 up, 0 down); PMID 26771232
- HOXC8 (homeobox C8): ExTRI2; PMID 38026218
- FOXJ1 (forkhead box J1): ExTRI2, NTNU Curated; PMID 21504905
- CFLAR (CASP8 and FADD like apoptosis regulator): ExTRI2 (2 up, 0 down); PMID 38009935
- CGA (glycoprotein hormones, alpha polypeptide): ExTRI2; PMID 23371388
- NCAM1 (neural cell adhesion molecule 1): ExTRI2; PMID 15848386
- GNRH1 (gonadotropin releasing hormone 1): ExTRI2, TFactS, GEREDB (2 up, 0 down); PMID 20667983, 29945085
- GAD2 (glutamate decarboxylase 2): Pavlidis2021; PMID 28821666
- SNAI1 (snail family transcriptional repressor 1): ExTRI2 (3 up, 0 down); PMID 26771232, 31322179, 25651912
- BTC (betacellulin): ExTRI2 (2 up, 0 down); PMID 21897365, 33924205
- MSX2 (msh homeobox 2): ExTRI2, TFactS, GEREDB, NTNU Curated (9 up, 0 down); PMID 17068080, 26136955, 30880332
- WNT5A (Wnt family member 5A): ExTRI2; PMID 21325536
- TARBP2 (TARBP2 subunit of RISC loading complex): ExTRI2; PMID 31891797

Repressed targets (12):
- CDKN1A (cyclin dependent kinase inhibitor 1A): ExTRI2, NTNU Curated (0 up, 2 down); PMID 21897365
- TGFBR2 (transforming growth factor beta receptor 2): ExTRI2; PMID 21897365
- PAK3 (p21 (RAC1) activated kinase 3): ExTRI2; PMID 17582322
- NKX2-2 (NK2 homeobox 2): ExTRI2 (0 up, 3 down); PMID 10260029, 7715303
- PLP1 (proteolipid protein 1): ExTRI2; PMID 10260029, 7715303
- TGFB1 (transforming growth factor beta 1): NTNU Curated; PMID 21897365
- MMP13 (matrix metallopeptidase 13): ExTRI2 (0 up, 4 down); PMID 29787757
- NRP2 (neuropilin 2): ExTRI2, TFactS, NTNU Curated (0 up, 5 down); PMID 17259176, 28796261, 22183394
- GSX2 (GS homeobox 2): ExTRI2; PMID 23042297
- OLIG2 (oligodendrocyte transcription factor 2): ExTRI2 (0 up, 4 down); PMID 10260029, 33574458, 7715303
- COX8A (cytochrome c oxidase subunit 8A): ExTRI2; PMID 25651912
- GSX1 (GS homeobox 1): ExTRI2; PMID 23042297

Targets with no sign in the literature, given a positive sign by the database's default rules (16):
- BATF (basic leucine zipper ATF-like transcription factor): ExTRI2; PMID 37090591
- DLX2 (distal-less homeobox 2): NTNU Curated; PMID 21504905
- DLX4 (distal-less homeobox 4): GEREDB; PMID 9551183
- ERBB4 (erb-b2 receptor tyrosine kinase 4): ExTRI2; PMID 22910687
- GRHL3 (grainyhead like transcription factor 3): ExTRI2; PMID 38187542
- ID3 (inhibitor of DNA binding 3): ExTRI2; PMID 38187542
- IRF4 (interferon regulatory factor 4): ExTRI2; PMID 37090591
- MYT1 (myelin transcription factor 1): ExTRI2; PMID 10260029, 7715303
- NFIX (nuclear factor I X): ExTRI2; PMID 38187542
- NKX2-3 (NK2 homeobox 3): ExTRI2; PMID 38187542
- PITX1 (paired like homeodomain 1): ExTRI2; PMID 38187542
- PITX2 (paired like homeodomain 2): ExTRI2; PMID 38187542
- RUNX1 (RUNX family transcription factor 1): ExTRI2; PMID 38187542
- TBX1 (T-box transcription factor 1): ExTRI2; PMID 38187542
- TP63 (tumor protein p63): ExTRI2; PMID 38187542
- ZNF536 (zinc finger protein 536): ExTRI2; PMID 38187542
